Caption: General scheme proposed for rhamnan biosynthesis involving an ABC transporter–dependent pathway. The gene names refer to Lactococcus lactis, but this scheme is generally conserved for all rhamnan chains. Synthesis is initiated at the cytoplasmic side of the membrane, by the transfer of GlcNAc-P onto C55-P by a phosphoglycosyltransferase (TagO). The enzymes RmlA, B, C, and D are involved in synthesis of the rhamnose precursor dTDP-L-Rha. The rhamnosyltransferase RgpA transfers the first rhamnosyl residue onto the C55-PP-GlcNAc lipid intermediate acceptor and the chain is further elongated by two other rhamnosyltransferases, RgpB and RgpF. Chain polymerization is possibly terminated by the addition of a sugar (GlcNAc residue in L. lactis) by RgpE. The ABC transporter (comprising RgpC and RgpD) catalyzes the transfer of rhamnan chains to the outer side of the cytoplasmic membrane. Following export, rhamnan is most probably anchored covalently to peptidoglycan acceptor sites via a phosphodiester linkage to MurNAc (or GlcNAc) residues of the glycan chains, by an LCP transferase (LcpA in L. lactis). On the right side is represented the GT-C–fold glycosyltransferase (WpsJ) involved in side-chain addition onto rhamnan (detailed in ). LCP, LytR-CpsA-Psr.
Paper: Structural variations and roles of rhamnose-rich cell wall polysaccharides in Gram-positive bacteria. Hugo Guérin, et al. J Biol Chem. 2022 Oct;298(10):102488. PMC9574508, F3
Pathway figure: Structural variations and roles of rhamnose-rich cell wall polysaccharides in Gram-positive bacteria
